MNXR132829: cytokinin dehydrogenase

Reaction: Reduced acceptor (MNXM1102420) + 2-methoxybenzaldehyde (MNXM14284) + adenine (MNXM168) = 2-Methoxybenzyladenine (MNXM164146) + ubiquinone-0 (MNXM7858) + H2O (WATER)
Not balanced or not checked.
Compounds:
- Reduced acceptor (MNXM1102420; sabiorkM:3063)
- 2-methoxybenzaldehyde (MNXM14284; chebi:172139), C8H8O2, charge 0, SMILES COC1=C(C=O)C=CC=C1
- adenine (MNXM168; chebi:16708), C5H5N5, charge 0, SMILES NC1=C2N=CNC2=NC=N1
- 2-Methoxybenzyladenine (MNXM164146; sabiorkM:18773), C13H13N5O, charge 0, SMILES COC1=CC=CC=C1CN1C=NC2=C(N)N=CN=C21
- ubiquinone-0 (MNXM7858; chebi:27906), C9H10O4, charge 0, SMILES COC1=C(OC)C(=O)C(C)=CC1=O
- H2O (WATER; mnx:WATER), H2O, charge 0, SMILES [H]O[H]
EC numbers: 1.5.99.12 (cytokinin dehydrogenase)

The same reaction in each source database:
- SABIO-RK 6626: H2O + 2,3-Dimethoxy-5-methyl-1,4-benzoquinone + 2-Methoxybenzyladenine = Adenine + Reduced acceptor + 2-Methoxybenzaldehyde
